Organism: Homo sapiens
Source: scConnect, family

Members (6):
1. AOAH, ASPG, CEL, LIPF, PPME1, RBBP9

Category: 3.1.1.- Carboxylic Ester Hydrolases